Gene list: KEGG_GLYOXYLATE_AND_DICARBOXYLATE_METABOLISM
Species: Arabidopsis thaliana
Database: PlantGSEA
Description: Glyoxylate and dicarboxylate metabolism

NA
Authors: Liming Lai and Xijin Ge
Collection: KEGG

Genes (29):
ACO1, ACO2, ACO3, AT4G17360, AT4G37550, AT4G37560, AT5G58330, ATCS, c-NAD-MDH1, c-NAD-MDH2, c-NAD-MDH3, CSY1, CSY2, CSY3, CSY5, FDH, GOX2, GOX3, ICL, MDH, MLS, mMDH1, mMDH2, PMDH1, PMDH2,
RBCS1A, RBCS1B, RBCS2B, RBCS3B
